MNXR197222: reaction in the MetaNetX namespace

Reaction: a 5-(aminomethyl)-2-thiouridine34 in tRNA (MNXM1100971) + a reduced two electron carrier (MNXM36) + glyoxylate (MNXM69) = a 5-carboxymethylaminomethyl-2-thiouridine34 in tRNA (MNXM722272) + Acceptor (MNXM8975) + H2O (WATER)
Not balanced or not checked.
Compounds:
- a 5-(aminomethyl)-2-thiouridine34 in tRNA (MNXM1100971; metacycM:tRNA-Containing-5AminoMe-2-ThioUrdines), C10H14N3O11P2S*2, charge -1, SMILES [*]OP(=O)([O-])OC[C@H]1O[C@@H](N2C=C(C[NH3+])C(=O)NC2=S)[C@H](O)[C@@H]1OP(=O)([O-])O[*]
- a reduced two electron carrier (MNXM36; metacycM:Donor-H2), H4*, charge 0, SMILES [H][*]([H])([H])[H]
- glyoxylate (MNXM69; chebi:36655), C2HO3, charge -1, SMILES O=CC(=O)[O-]
- a 5-carboxymethylaminomethyl-2-thiouridine34 in tRNA (MNXM722272; metacycM:tRNA-containing-5-CarbMeAminome-2-ThioU), C12H15N3O13P2S*2, charge -2, SMILES [*]OP(=O)([O-])OC[C@H]1O[C@@H](N2C=C(C[NH2+]CC(=O)[O-])C(=O)NC2=S)[C@H](O)[C@@H]1OP(=O)([O-])O[*]
- Acceptor (MNXM8975; keggC:C00028)
- H2O (WATER; mnx:WATER), H2O, charge 0, SMILES [H]O[H]

The same reaction in each source database:
- MetaCyc RXN0-7081: a 5-carboxymethylaminomethyl-2-thiouridine34 in tRNA + H2O + an oxidized electron carrier => a 5-(aminomethyl)-2-thiouridine34 in tRNA + glyoxylate + a reduced two electron carrier
